Terpenoid backbone biosynthesis (KEGG pathway)

54 reactions in ModelSEED biochemistry, ordered through shared intermediates.

1. 2 Acetyl-CoA <=> CoA + Acetoacetyl-CoA
  Acetyl-CoA:acetyl-CoA C-acetyltransferase, rxn00178; EC 2.3.1.9; dG'0 5.7 +/- 0.6 kcal/mol (openTECR)
2. H2O + Acetyl-CoA + Acetoacetyl-CoA => CoA + H+ + HMG-CoA
  acetyl-CoA:acetoacetyl-CoA C-acetyltransferase (thioester-hydrolysing, carboxymethyl-forming), rxn01454; EC 2.3.3.10, 4.1.3.5; dG'0 -6.2 +/- 0.6 kcal/mol (eQuilibrator)
3. 2 NAD + CoA + Mevalonic acid <=> 2 NADH + 2 H+ + HMG-CoA
  (R)-Mevalonate:NAD+ oxidoreductase (CoA-acetylating), rxn01500; EC 1.1.1.88; dG'0 3.8 +/- 0.6 kcal/mol (eQuilibrator)
4. 2 NADP + CoA + Mevalonic acid <=> 2 NADPH + 2 H+ + HMG-CoA
  (R)-Mevalonate:NADP+ oxidoreductase (CoA acylating), rxn01501; EC 1.1.1.34; dG'0 3.8 +/- 0.6 kcal/mol (eQuilibrator)
5. ATP + Mevalonic acid <=> ADP + H+ + 5-phosphomevalonate
  ATP:(R)-mevalonate 5-phosphotransferase, rxn01607; EC 2.7.1.36; dG'0 -2.5 +/- 0.5 kcal/mol (eQuilibrator)
6. ATP + H+ + 5-phosphomevalonate <=> ADP + 5-diphosphomevalonate
  ATP:(R)-5-phosphomevalonate phosphotransferase, rxn02322; EC 2.7.4.2; dG'0 -0.2 +/- 0.2 kcal/mol (openTECR)
7. ATP + 5-diphosphomevalonate => ADP + Phosphate + CO2 + H+ + Isopentenyldiphosphate
  ATP:(R)-5-diphosphomevalonate carboxy-lyase (adding ATP; isopentenyl-diphosphate-forming), rxn00829; EC 4.1.1.33
8. Isopentenyldiphosphate <=> DMAPP
  Isopentenyl-diphosphate delta3-delta2-isomerase, rxn00830; EC 5.3.3.2; dG'0 -1.2 +/- 0.0 kcal/mol (openTECR)
9. Isopentenyldiphosphate + DMAPP => PPi + Geranyldiphosphate
  GPPSYN-RXN, rxn01213; EC 2.5.1.1
10. Isopentenyldiphosphate + Geranyldiphosphate => PPi + Farnesyldiphosphate
  Geranyl-diphosphate:isopentenyl-diphosphate geranyltrans-transferase, rxn01466; EC 2.5.1.10
11. Isopentenyldiphosphate + Farnesyldiphosphate => PPi + Geranylgeranyl diphosphate
  trans,trans-Farnesyl-diphosphate:isopentenyl-diphosphate farnesyltranstransferase, rxn01486; EC 2.5.1.29
12. 3 NADPH + 3 H+ + Geranylgeranyl diphosphate => 3 NADP + Phytyl diphosphate
  geranylgeranyl reductase, rxn01487; EC 1.3.1.83
13. CTP + H+ + 2-C-methyl-D-erythritol4-phosphate <=> PPi + 4--cytidine5-diphospho-2-C-methyl-D-erythritol
  CTP: 2-C-Methyl-D-erythritol 4-phosphate cytidylyltransferase, rxn03907; EC 2.7.7.60; dG'0 -3.0 +/- 0.5 kcal/mol (eQuilibrator)
14. ATP + 4--cytidine5-diphospho-2-C-methyl-D-erythritol <=> ADP + H+ + 2-phospho-4--cytidine5-diphospho-2-C-methyl-D-erythritol
  ATP:4-(Cytidine 5'-diphospho)-2-C-methyl-D-erythritol 2-phosphotransferase, rxn03908; EC 2.7.1.148
15. Pyruvate + H+ + Glyceraldehyde3-phosphate <=> CO2 + 1-deoxy-D-xylulose5-phosphate
  1-Deoxy-D-xylulose-5-phosphate pyruvate-lyase (carboxylating), rxn03909; EC 2.2.1.7; dG'0 -8.1 +/- 1.3 kcal/mol (Group contribution)
16. NADP + 2-C-methyl-D-erythritol4-phosphate <=> NADPH + H+ + 1-deoxy-D-xylulose5-phosphate
  1-Deoxy-D-xylulose-5-phosphate isomeroreductase, rxn03958; EC 1.1.1.267; dG'0 7.2 +/- 0.4 kcal/mol (eQuilibrator)
17. CMP + 2-C-methyl-D-erythritol2-4-cyclodiphosphate => 2-phospho-4--cytidine5-diphospho-2-C-methyl-D-erythritol
  2-Phospho-4-(cytidine 5'-diphospho)-2-C-methyl-D-erythritol CMP-lyase (cyclizing), rxn03910; EC 4.6.1.12
18. H+ + 2-C-methyl-D-erythritol2-4-cyclodiphosphate + 2 Reducedferredoxin <=> H2O + 1-Hydroxy-2-methyl-2-butenyl 4-diphosphate + 2 Oxidizedferredoxin
  (E)-4-hydroxy-3-methylbut-2-en-1-yl-diphosphate:oxidized ferredoxin oxidoreductase (hydrating), rxn14070; EC 1.17.7.1
19. NADPH + H+ + 1-Hydroxy-2-methyl-2-butenyl 4-diphosphate => H2O + NADP + Isopentenyldiphosphate
  isopentenyl-diphosphate:NAD(P)+ oxidoreductase, rxn04113; EC 1.17.1.2
20. 7 Isopentenyldiphosphate + trans,trans,cis-Geranylgeranyl diphosphate => 7 PPi + Bactoprenyl diphosphate
  (2E,6E)-farnesyl-diphosphate:isopentenyl-diphosphate cistransferase (adding 8 isopentenyl units), rxn04308; EC 2.5.1.31
21. NADP + 2-trans,6-trans-Farnesol <=> NADPH + H+ + 2-trans,6-trans-Farnesal
  2-trans,6-trans-farnesol:NADP+ 1-oxidoreductase, rxn02337; EC 1.1.1.216; dG'0 6.9 +/- 0.3 kcal/mol (eQuilibrator)
22. NADPH + H+ + 1-Hydroxy-2-methyl-2-butenyl 4-diphosphate => H2O + NADP + DMAPP
  dimethyallyl diphosphate:NADP+ oxidoreductase, rxn04996; EC 1.17.1.2
23. DMAPP => PPi + Isoprene
  dimethylallyl-diphosphate diphosphate-lyase (isoprene-forming), rxn11733; EC 4.2.3.27
24. S-Adenosyl-L-methionine + Protein C-terminal S-farnesyl-L-cysteine <=> S-Adenosyl-homocysteine + Protein C-terminal S-farnesyl-L-cysteine methyl ester
  S-Adenosyl-L-methionine:protein-C-terminal-S-farnesyl-L-cysteine O-methyltransferase, rxn06710; EC 2.1.1.100
25. Protein C-terminal S-farnesyl-L-cysteine methyl ester <=> Farnesylcysteine
  R09847, rxn16688
26. H2O + O2 + Farnesylcysteine => H2O2 + L-Cysteine + 2-trans,6-trans-Farnesal
  S-(2E,6E)-farnesyl-L-cysteine oxidase, rxn16406; EC 1.8.3.5, 1.8.3.6
27. NADH + H+ + 1-Hydroxy-2-methyl-2-butenyl 4-diphosphate => H2O + NAD + DMAPP
  R08210, rxn08352; EC 1.17.1.2
28. 2 Isopentenyldiphosphate + DMAPP => 2 PPi + (2Z,6Z)-Farnesyl diphosphate
  dimethylallyl-diphosphate:isopentenyl-diphosphate cistransferase (adding 2 isopentenyl units), rxn16477; EC 2.5.1.92
29. NADH + H+ + 1-Hydroxy-2-methyl-2-butenyl 4-diphosphate => H2O + NAD + Isopentenyldiphosphate
  isopentenyl-diphosphate:NAD+ oxidoreductase, rxn08756; EC 1.17.1.2
30. 5 Isopentenyldiphosphate + Farnesyldiphosphate => 5 PPi + Farnesylfarnesylgeraniol
  (2E,6E)-farnesyl-diphosphate:isopentenyl-diphosphate farnesyltranstransferase (adding 5 isopentenyl units), rxn09037; EC 2.5.1.90
31. 8 Isopentenyldiphosphate + Farnesyldiphosphate => 8 PPi + Bactoprenyl diphosphate
  Undecaprenyl diphosphate synthase, rxn09345; EC 2.5.1.31
32. 7 Isopentenyldiphosphate + Farnesyldiphosphate => 7 PPi + all trans Decaprenyl diphosphate
  (2E,6E)-farnesyl-diphosphate:isopentenyl-diphosphate farnesyltranstransferase (adding 7 isopentenyl units), rxn10785; EC 2.5.1.91
33. 2 H+ + Dehydrodolichol diphosphate <=> Dolichyl diphosphate
  R08375, rxn11886
34. 3 Isopentenyldiphosphate + Farnesyldiphosphate => 3 PPi + all-trans-Hexaprenyl diphosphate
  (2E,6E)-farnesyl-diphosphate:isopentenyl-diphosphate farnesyltranstransferase (adding 3 isopentenyl units), rxn13477; EC 2.5.1.83
35. H2O + Farnesyldiphosphate => PPi + 2-trans,6-trans-Farnesol
  trans,trans-Farnesyl-diphosphate diphosphohydrolase, rxn14080; EC 3.1.7.6
36. 2-trans,6-trans-Farnesol => 2 H+ + 2-trans,6-trans-Farnesal
  farnesal reductase, rxn16689; dG'0 -6.6 +/- 0.5 kcal/mol (eQuilibrator)
37. Isopentenyldiphosphate + Geranyldiphosphate => PPi + (2Z,6E)-Farnesyl diphosphate
  Z-farnesyl diphosphate synthase, rxn14126; EC 2.5.1.68
38. 7 Isopentenyldiphosphate + (2Z,6E)-Farnesyl diphosphate => 7 PPi + (2Z,6Z,10Z,14Z,18Z,22Z,26Z,30Z,34E)-Decaprenyl diphosphate
  (2Z,6E)-farnesyl-diphosphate:isopentenyl-diphosphate farnesylcistransferase (adding 7 isopentenyl units), rxn16106; EC 2.5.1.86
39. Isopentenyldiphosphate <=> PPi + H+ + Rubber
  poly-cis-Polyprenyl-diphosphate:isopentenyl-diphosphate polyprenylcistransferase, rxn15434; EC 2.5.1.20
40. Isopentenyldiphosphate + Farnesyldiphosphate <=> PPi + Dehydrodolichol diphosphate
  (2E,6E)-farnesyl-diphosphate:isopentenyl-diphosphate cistransferase (adding 10-55 isopentenyl units), rxn15542; EC 2.5.1.87
41. 2 Isopentenyldiphosphate + Geranylgeranyl diphosphate => 2 PPi + all-trans-Hexaprenyl diphosphate
  geranylgeranyl-diphosphate:isopentenyl-diphosphate transferase (adding 2 isopentenyl units), rxn16107; EC 2.5.1.82
42. 4 Isopentenyldiphosphate + Farnesyldiphosphate => 4 PPi + all-trans-Heptaprenyl diphosphate
  (2E,6E)-farnesyl-diphosphate:isopentenyl-diphosphate farnesyltranstransferase (adding 4 isopentenyl units), rxn16108; EC 2.5.1.30
43. 7 Isopentenyldiphosphate + Geranyldiphosphate => 7 PPi + Solanesyl diphosphate
  geranyl-diphosphate:isopentenyl-diphosphate transtransferase (adding 7 isopentenyl units), rxn16110; EC 2.5.1.84
44. 5 Isopentenyldiphosphate + Geranylgeranyl diphosphate => 5 PPi + Solanesyl diphosphate
  geranylgeranyl-diphosphate:isopentenyl-diphosphate transtransferase (adding 5 isopentenyl units), rxn16111; EC 2.5.1.85
45. 7 Isopentenyldiphosphate + Geranylgeranyl diphosphate => 7 PPi + tritrans,heptacis-Undecaprenyl diphosphate
  geranylgeranyl-diphosphate:isopentenyl-diphosphate cistransferase (adding 7 isopentenyl units), rxn16578; EC 2.5.1.89
46. H+ + Isopentenyldiphosphate + (2Z,6E)-Farnesyl diphosphate <=> PPi + trans,polycis-Polyprenyl diphosphate
  (2Z,6E)-farnesyl-diphosphate:isopentenyl-diphosphate cistransferase (adding 9-11 isopentenyl units), rxn16579; EC 2.5.1.88
47. Farnesyldiphosphate + Protein-cysteine <=> PPi + S-Farnesyl protein
  farnesyl-diphosphate:protein-cysteine farnesyltransferase, rxn16685; EC 2.5.1.58
48. H2O + S-Farnesyl protein <=> Peptide + Protein C-terminal S-farnesyl-L-cysteine
  CAAX protease, rxn16686; EC 3.4.22.-, 3.4.24.84
49. H+ + Methanol + Protein C-terminal S-farnesyl-L-cysteine <=> H2O + Protein C-terminal S-farnesyl-L-cysteine methyl ester
  prenylcycteine methylesterase, rxn16687; EC 3.1.1.-
50. CTP + 2-trans,6-trans-Farnesol <=> H+ + CDP + trans,trans-Farnesyl phosphate
  CTP:2-trans,6-trans-farnesol O-phosphotransferase, rxn16690; EC 2.7.1.-; dG'0 -4.1 +/- 0.8 kcal/mol (eQuilibrator)
51. CTP + trans,trans-Farnesyl phosphate <=> CDP + Farnesyldiphosphate
  CTP:farnesyl-phosphate phosphotransferase, rxn16691; EC 2.7.4.-, 2.7.4.32; dG'0 -0.1 +/- 1.5 kcal/mol (dGPredictor)
52. 7 Isopentenyldiphosphate + Farnesyldiphosphate => 7 PPi + all-trans-Decaprenyl diphosphate
  (2E,6E)-farnesyl-diphosphate:isopentenyl-diphosphate farnesyltranstransferase (adding 7 isopentenyl units), rxn39932; EC 2.5.1.91
53. ATP + Isopentenyl phosphate <=> ADP + Isopentenyldiphosphate
  isopentenyl phosphate kinase, rxn20839; EC 2.7.4.-, 2.7.4.26; dG'0 -0.4 +/- 1.5 kcal/mol (dGPredictor)
54. ATP + 5-phosphomevalonate => ADP + Phosphate + CO2 + Isopentenyl phosphate
  unnamed reaction, rxn40324; EC 4.1.1.99